A compound

Properties
* Formula: C31H62O
* Exact mass: 450.4801
* Mol weight: 450.82

Classification
* Lipids > FA  Fatty acyls > FA12 Oxygenated hydrocarbons

Name of this compound: Hentriacontan-16-one
KEGG compound C08379
Also called: 16-Hentriacontanone

Cross-references
* CAS: 502-73-8
* PubChem: 10575
* LIPIDMAPS: LMFA12000005
* KNApSAcK: C00001253
* NIKKAJI: J129.701E
